Farnesol
Tetraodon, Comparative Toxicogenomics Database, MeSH D005204

Interactions in context:
- Farnesol analog binds to and results in increased activity of NR1H4 protein (PMID 21291553)
- Farnesol binds to and results in increased activity of NR1H4 protein (PMID 21291553)
